Data on one enzyme class from the literature (BRENDA)

Natural substrates and products:
- L-alanine + vanillin -> pyruvate + vanillylamine; Capsicum chinense, Capsicum annuum [Weber 2014a, Curry 1999, Del Rosario Abraham-Juarez 2008]
- L-alanine + vanillin <=> pyruvate + vanillylamine; Capsicum chinense [Weber 2014b]
- pyruvate + vanillylamine -> L-alanine + vanillin; Capsicum frutescens [Gururaj 2012]

Substrates and products:
- no activity with glycine and glutamic acid; Capsicum frutescens [Gururaj 2012]
- the enzyme has no activity with (R)-1-phenylethylamine. The enzyme shows no activity with succinate, acetone and 2-oxoglutarate as co-substrate; Capsicum chinense [Weber 2014b]
- (rac)-1-phenylethylamine + pyruvate -> acetophenone + (R)-1-phenylethylamine; Capsicum chinense [Weber 2014a]
- (S)-1-phenylethylamine + 4-hydroxybenzaldehyde <=> ? (about 20% activity compared to pyruvate); Capsicum chinense [Weber 2014b]
- (S)-1-phenylethylamine + oxaloacetate <=> acetophenone + ? (about 90% activity compared to pyruvate); Capsicum chinense [Weber 2014b]
- (S)-1-phenylethylamine + pyruvate -> acetophenone + ?; Capsicum chinense [Weber 2014a]
- (S)-1-phenylethylamine + pyruvate <=> acetophenone + ? (100% activity); Capsicum chinense [Weber 2014b]
- 4-aminobutyrate + vanillin -> vanillylamine + 4-oxobutyrate; Capsicum frutescens [Gururaj 2012]

Cofactors:
- pyridoxal 5'-phosphate; Capsicum chinense, Capsicum frutescens [Weber 2014a, Gururaj 2012]

Source tissue:
- fruit; Capsicum annuum, Capsicum chinense, Capsicum frutescens [Curry 1999, Gururaj 2012, Del Rosario Abraham-Juarez 2008]

Subunits:
- x * 50000, SDS-PAGE; Capsicum frutescens [Gururaj 2012]
- x * 57500, His-tagged enzyme, SDS-PAGE; Capsicum chinense [Weber 2014b]

pH optimum:
- 8; Capsicum chinense [Weber 2014b]

pH range:
- 6-9 (more than 50% activity at pH 6.0-9.0); Capsicum chinense [Weber 2014b]

Cloning:
- expressed in Escherichia coli BL21(DE3) pLys cells; Capsicum chinense [Weber 2014b]
- expressed in Nicotiana tabacum and Capsicum frutescens calli cultures; Capsicum frutescens [Gururaj 2012]
- expressed in Saccharomyces cerevisiae strain TMB4350; Capsicum chinense [Weber 2014a]

Purification:
- Ni-NTA column chromatography; Capsicum chinense [Weber 2014b]

Enzyme: EC 2.6.1.119: vanillin aminotransferase.
MetaCyc pathways: capsaicin biosynthesis
Protein:
- Capsicum chinense, Capsicum annuum [Weber 2014a, Curry 1999]
- PAMT (D6R3B6); Capsicum frutescens [Gururaj 2012]
- VAMT (O82521); Capsicum chinense [Weber 2014b]
- VAMT (O82521) (cultivar Habanero); Capsicum chinense [Del Rosario Abraham-Juarez 2008]
Names used:
- PAMT; Capsicum chinense, Capsicum annuum, Capsicum frutescens [Weber 2014b, Curry 1999, Gururaj 2012, Del Rosario Abraham-Juarez 2008]
- VAMT; Capsicum chinense [Weber 2014a, Weber 2014b]

References:
[Weber 2014a] Weber, N.; Gorwa-Grauslund, M.; Carlquist, M. Exploiting cell metabolism for biocatalytic whole-cell transamination by recombinant Saccharomyces cerevisiae (2014), Appl. Microbiol. Biotechnol., 98, 4615-4624 .
[Weber 2014b] Weber, N.; Ismail, A.; Gorwa-Grauslund, M.; Carlquist, M. Biocatalytic potential of vanillin aminotransferase from Capsicum chinense (2014), BMC Biotechnol., 14, 25 .
[Curry 1999] Curry, J.; Aluru, M.; Mendoza, M.; Nevarez, J.; Melendrez, M.; OConnell, M. Transcripts for possible capsaicinoid biosynthetic genes are differentially accumulated in pungent and non-pungent Capsicum spp. (1999), Plant Sci., 148, 47-57 .
[Gururaj 2012] Gururaj, H.B.; Padma, M.N.; Giridhar, P.; Ravishankar, G.A. Functional validation of Capsicum frutescens aminotransferase gene involved in vanillylamine biosynthesis using Agrobacterium mediated genetic transformation studies in Nicotiana tabacum and Capsicum frutescens calli cultures (2012), Plant Sci., 195, 96-105 .
[Del Rosario Abraham-Juarez 2008] Del Rosario Abraham-Juarez, M.; Del Carmen Rocha-Granados, M.; Lopez, M.; Rivera-Bustamante, R.; Ochoa-Alejo, N. Virus-induced silencing of Comt, pAmt and Kas genes results in a reduction of capsaicinoid accumulation in chili pepper fruits (2008), Planta, 227, 681-695 .